Organism: Mycobacterium sp. (strain KMS)

Member: Cobyric acid synthase, gene cobQ (Mkms_2097), UniProt A1UEN7
  Function: Catalyzes amidations at positions B, D, E, and G on adenosylcobyrinic A,C-diamide. NH(2) groups are provided by glutamine, and one molecule of ATP is hydrogenolyzed for each amidation.
  Evidence for the pathway: by sequence model

Sub-pathway: adenosylcobalamin from cob(II)yrinate a,c-diamide
Step 7 of 7: Adenosylcobinamide-GDP ribazoletransferase, gene cobS (Mkms_3368), UniProt A1UIA4, EC 2.7.8.26
  alpha-ribazole + adenosylcob(III)inamide-GDP = adenosylcob(III)alamin + GMP + H(+) [RHEA:16049]
  alpha-ribazole 5'-phosphate + adenosylcob(III)inamide-GDP = adenosylcob(III)alamin 5'-phosphate + GMP + H(+) [RHEA:23560]
  Cofactors: Mg(2+)
  Location: Cell membrane; Multi-pass membrane protein
  Function: Joins adenosylcobinamide-GDP and alpha-ribazole to generate adenosylcobalamin (Ado-cobalamin). Also synthesizes adenosylcobalamin 5'-phosphate from adenosylcobinamide-GDP and alpha-ribazole 5'-phosphate.
  Evidence for the pathway: by sequence model

Pathway: adenosylcobalamin biosynthesis (cofactor biosynthesis) in Mycobacterium sp. (strain KMS).
